Possible Homo sapiens genes, matched automatically to the figure's text: CD40, EGFR, TRAF6, ULK1, IFNG, LAMP1

Caption: Autophagic control of Toxoplasma gondii. (A) CD40 induced autophagy during Toxoplasma infection. Toxoplasma enters into host macrophages via an active invasion process, the parasite resides in the host cytosol within a parasitophorous vacuole (PV). Host autophagy pathways are induced against Toxoplasma via interactions between CD40 expressed on the cell surface of infected macrophages and CD4+ T cells expressing CD154 (). CD40/CD154 ligation leads to recruitment of TRAF6 to CD40 which triggers increased TNFα secretion (; ). CD40 mediated ULK1 activation and TNFR2 mediated JNK/Beclin-1 activation leads to the formation of a double membraned autophagosome around the Toxoplasma PV (). The host’s autophagic response is actively inhibited by the Toxoplasma derived protein MIC which activates host EGFR which in turn activates PI3K leading to activation of the autophagy suppressor protein AKT (). Toxoplasma is destroyed by recruitment of Rab7 and LAMP1 and the subsequent fusion the PV with lysosomes (). The pathway depicted to the left of the dashed line is found in unstimulated and CD40-stimulated cells. (B) IFNγ induced autophagy during Toxoplasma infection. (I) In mouse cells stimulated with IFNγ the Toxoplasma PVM is disrupted by recruitment of GKS-motif containing Immunity Related GTPases (GKS IRG) and Guanylate Binding Proteins (GBPs) to the outer surface of the PVM (; ; ; ). Disruption of the PV leaves the parasite exposed to attack by host autophagy pathways, characteristic autophagosomes (double membrane, LC3 decorated) form leading to destruction and digestion of the parasite (). (II) In human cells, the mechanisms responsible for IFNγ mediated destruction of Toxoplasma via autophagy are less well-known. Instead of disrupting the PVM, human cells target it with ubiquitination which leads to the subsequent recruitment of ubiquitin binding proteins, e.g., p62 and NDP52. Recruitment of p62 and NDP52 leads to autophagosome formation around the PV via an unknown process which leads to restriction of parasite growth within the cell (; ).
Paper: The Interplay of Host Autophagy and Eukaryotic Pathogens. Robert J. Evans, et al. Front Cell Dev Biol. 2018;6:118. PMC6146372, F3
Pathway figure: Autophagic control of Toxoplasma gondii
